MNXR184530: reaction in the MetaNetX namespace

Reaction: all-trans-4,4'-diapolycopen-4-al + H2O = 4,4-dihydroxy-4,4'-diapolycopene
Mass and charge balanced.
Compounds:
- all-trans-4,4'-diapolycopen-4-al (MNXM745537; chebi:138599), C30H38O, charge 0, SMILES CC(C)=C/C=C/C(C)=C/C=C/C(C)=C/C=C/C=C(C)/C=C/C=C(C)/C=C/C=C(\C)C=O
- H2O (WATER; mnx:WATER), H2O, charge 0, SMILES [H]O[H]
- 4,4-dihydroxy-4,4'-diapolycopene (MNXM818648; metacycM:CPD-20453), C30H40O2, charge 0, SMILES CC(C)=C/C=C/C(C)=C/C=C/C(C)=C/C=C/C=C(C)/C=C/C=C(C)/C=C/C=C(\C)C(O)O

The same reaction in each source database:
- MetaCyc RXN-18988: 4,4-dihydroxy-4,4'-diapolycopene => 4,4'-diapolycopene-4-al + H2O
- ModelSEED rxn42303: 4,4-dihydroxy-4,4'-diapolycopene = H2O + 4,4'-diapolycopene-4-al
